Organism: Escherichia coli K-12 MG1655
General function: transmembrane transport

## Gene Ontology
Function: integral component of membrane; plasma membrane; transmembrane transport; transporter activity

Protein: Inner membrane transport protein YdiM (ydiM, b1690, UniProt P76197)